An enzyme

Reaction
- 6-deoxy-6-sulfo-D-fructose + D-glyceraldehyde 3-phosphate = (2S)-3-sulfolactaldehyde + beta-D-fructofuranose 6-phosphate

Reactions in KEGG
- 6-Deoxy-6-sulfo-D-fructose + D-Glyceraldehyde 3-phosphate <=> (2S)-3-Sulfolactaldehyde + beta-D-Fructose 6-phosphate (R12731)

Substrates
- 6-deoxy-6-sulfo-D-fructose; D-glyceraldehyde 3-phosphate

Products
- (2S)-3-sulfolactaldehyde; beta-D-fructofuranose 6-phosphate

This enzyme is 6-deoxy-6-sulfo-D-fructose transaldolase.
EC 2.2.1.14
Class: Transferases > Transferring aldehyde or ketonic groups > Transketolases and transaldolases
Systematic name: 6-deoxy-6-sulfo-D-fructose:D-glyceraldehyde-3-phosphate glyceronetransferase
Also called: sftT (gene name)

Comment
- The enzyme, characterized from the bacterium Bacillus aryabhattai SOS1, is involved in a degradation pathway for 6-sulfo-D-quinovose. The enzyme can also use D-erythrose 4-phosphate as the acceptor, forming D-sedoheptulose 7-phosphate.

Orthologs
- 6-deoxy-6-sulfo-D-fructose transaldolase (sftT, K00617)

History
- EC 2.2.1.14 created 2021

References
- Frommeyer B et al. Environmental and Intestinal Phylum Firmicutes Bacteria Metabolize the Plant Sugar Sulfoquinovose via a 6-Deoxy-6-sulfofructose Transaldolase Pathway. iScience 23:101510 (2020) PMID:32919372
